MNXR191246: indan-1-ol:NAD+ 1-oxidoreductase

Reaction: NADH + indan-1-one + H(+) = indan-1-ol + NAD(+)
Mass and charge balanced.
EC numbers: 1.1.1.112 (indanol dehydrogenase); 1.1.1.184 (carbonyl reductase (NADPH))

The same reaction in each source database:
- KEGG R03582 (indan-1-ol:NAD+ 1-oxidoreductase): Indan-1-ol + NAD+ <=> Indanone + NADH + H+
- SABIO-RK 3365: NAD+ + Indan-1-ol = NADH + H+ + Indanone
- ModelSEED rxn02558 (Indan-1-ol:NAD+ 1-oxidoreductase; R03582; indan-1-ol:NAD(P)+ 1-oxidoreductase; indanol dehydrogenase): NAD + Indan-1-ol = NADH + H+ + Indanone
